Drug: Exagamglogene autotemcel (USAN/INN)
KEGG drug D12749
Also called: Casgevy (TN)

## Properties
Type: Cellular therapy product

## Efficacy
Hematologic disease treatment

## Diseases
Sickle cell disease

## Targets
CD34

## Pathways of the targets
Cell adhesion molecule (CAM) interaction (hsa04514)
Hematopoietic cell lineage (hsa04640)

## Classification
Anatomical Therapeutic Chemical (ATC) classification > B BLOOD AND BLOOD FORMING ORGANS > B06 OTHER HEMATOLOGICAL AGENTS > B06A OTHER HEMATOLOGICAL AGENTS > B06AX Other hematological agents > B06AX05 Exagamglogene autotemcel
Target-based classification of drugs > Cell surface molecules and ligands > Other cell surface molecules > CD molecules > CD34
New drug approvals in the USA [br08319.html] > Cellular and gene therapy products
New drug approvals in Europe [br08329.html] > European public assessment reports (EPAR) authorised medicine
New drug approvals in the USA, Europe and Japan [br08328.html] > Approval dates by FDA, EMA and PMDA

## Comment
Treatment of hemoglobinopathies such as severe sickle cell disease and transfusion dependent beta-thalassemia
ATC code: B06AX05
Product: D12749<US>

## Cross-references
PubChem: 497621162
